Relations of Homo sapiens RTN4 in Comparative Toxicogenomics Database, through Pathway Commons
Pathway Commons computed the links between genes from records about chemicals. Many just mean that two genes share a chemical or a treatment in the cited papers.

RTN4 has its expression controlled by NAT10 [PMID 35877022]; NOG [PMID 27188386].
RTN4 has its state changed by ABCB1 [PMID 25728017, 28903495]; ALAD [PMID 16341691, 19515364, 20510440, 28903495, 30025905, 30081045]; ALDH2 [PMID 28212632, 28903495]; AQP7 [PMID 11972053, 32406909]; AQP9 [PMID 11972053, 19341753, 32406909]; AS3MT [PMID 28537708, 32406909]; BACH1 [PMID 28903495, 36096218]; CTSL [PMID 23968587, 32406909]; GCLM [PMID 25728017, 28903495]; GSTO1 [PMID 16930657, 32406909]; GSTT1 [PMID 25728017, 28903495]; HECTD4 [PMID 28212632, 28903495]; MT2A [PMID 22005883, 28903495]; MYL2 [PMID 28212632, 28903495]; PNP [PMID 12928150, 19248796, 32406909]; SLC11A2 [PMID 25483413, 28903495]; SLC4A7 [PMID 17687451, 28903495]; SLCO1B1 [PMID 16479312, 32406909]; STIM1 [PMID 24953315, 28903495]; TRPC1 [PMID 24953315, 28903495]; VDR [PMID 19515364, 20692022, 23433214, 28903495].
RTN4 is affected by 2,3,7,8-tetrachlorodibenzodioxine [PMID 19465110, 21802500, 33387578]; 2,4-dibromophenyl 2,4,6-tribromophenyl ether [PMID 31675489]; 2-amino-14,16-dimethyloctadecan-3-ol [PMID 32044396]; Arsenic Trioxide [PMID 20458559]; CGP 52608 [PMID 28238834]; Copper [PMID 20971185]; FR900359 [PMID 37730182]; Mercury [PMID 19937285]; Silver [PMID 26551752]; aflatoxin B1 [PMID 27153756]; aristolochic acid A [PMID 33212167]; arsenite(3-) [PMID 32406909]; benzo[a]pyrene [PMID 21802500, 27901495]; benzo[a]pyrene diol epoxide I [PMID 20382639]; beta-naphthoflavone [PMID 32858204]; bisphenol A [PMID 34186270, 37567409]; caffeine [PMID 35688186]; carbamazepine [PMID 25979313]; chloropicrin [PMID 26352163]; copper(II) sulfate [PMID 19549813]; cyclosporin A [PMID 25562108]; disodium selenite [PMID 18175754]; dorsomorphin [PMID 27188386]; doxorubicin [PMID 29803840]; genistein [PMID 26865667].
RTN4 is affected by ivermectin [PMID 32959892]; lead(0) [PMID 22313790, 28903495]; methyl methanesulfonate [PMID 23649840]; methylmercury chloride [PMID 28001369]; paracetamol [PMID 29067470]; perfluorooctanoic acid [PMID 25868421]; phenylmercury acetate [PMID 26272509, 27188386]; rigosertib [PMID 22351695]; sunitinib [PMID 31533062]; testosterone undecanoate [PMID 19074003]; trichostatin A [PMID 24935251]; urethane [PMID 28818685]; valproic acid [PMID 24535564, 25979313, 28001369].
RTN4 is in a complex with G3BP1; RORA.